Pathway figure: Scheme of the functional patterns within the glycolytic pathway in beta cells in health and type 1 diabetes
Paper: Activation of the HIF1α/PFKFB3 stress response pathway in beta cells in type 1 diabetes. Hiroshi Nomoto, et al. Diabetologia. ;63(1):149-161. PMC6945783, F1
Automatic matches of the figure's words to Homo sapiens gene names (unchecked): GCK, HK1, PFKFB3, LDHA, PDK1

Caption: The scheme of the functional patterns within the glycolytic pathway in beta cells in health and type 1 diabetes. (a) In health (without diabetes), glucokinase (GCK) limits and regulates glucose flux through glycolysis due to a Km of ~10 mmol/l. (b) Available RNA-Seq data from humans with type 1 diabetes indicates that, apart from GCK, HK1/2, with a Km of ~0.1 mmol/l, are upregulated, facilitating flux through glycolysis. Moreover, the rate-limiting subsequent step in glycolysis (conversion of fructose-6-phosphate to fructose-1,6-bisphosphate) is enhanced in type 1 diabetes by upregulation of PFKFB3, increasing pyruvate production. In type 1 diabetes, the extra pyruvate generated is directed to lactate rather than to the TCA cycle by upregulation of pyruvate dehydrogenase kinase 1 (PDK1) and lactate dehydrogenase (LDHA). In health (a), pyruvate is metabolised to citrate (solid line) since pyruvate conversion to lactate is a disallowed pathway in adult beta cells (dotted line). In contrast, in type 1 diabetes (b), pyruvate is converted to lactate (solid line) rather than to citrate (dotted line). BP, bisphosphate; P, phosphate; PPP, pentose phosphate pathway.
